Organism: Homo sapiens
Category: Drug Action

## Compounds and other labels in the diagram
Irbesartan

Pathway: Irbesartan Drug Metabolism Action Pathway (PW145126)